Compound: PD116740
KEGG compound C12401

[Properties]
- Formula: C20H16O7
- Exact mass: 368.0896
- Mol weight: 368.34

[Reactions]
- 19-Hydroxy-8-O-methyltetrangulol <=> PD116740 (R06655)

[Pathways]
- Biosynthesis of type II polyketide products (map01057)

[Classification]
- Lipids > PK  Polyketides > PK08 Angucyclines

[Cross-references]
- PubChem: 582791
- ChEBI: 31956
- J-GLOBAL: J1.757.519H
